The Bacterial Hemolysin A (TlyA) Family (TC 1.C.109)

Transporter Classification Database family. Class 1: Channels/Pores; subclass 1.C: Pore-Forming Toxins (Proteins and Peptides).

The hemolysins (TlyA proteins) of Serpulina (Brachyspira) hyodysenteriae are active at 27 to 40 degrees C and pH 3 to 9 and are unaffected by enzymatic inhibitors. Pore formation was demonstrated by the inhibition of hemolysis with molecules of 2.0 to 2.3 nm in diameter and the release of 86Rb from erythrocytes without hemoglobin release after exposure to native hemolysin (Hyatt and Joens 1997). TlyA sequences and their conserved domains in mycobacterial proteins revealed the basis for their pore-forming activities and further confirmed their roles as virulence proteins (Sharma and Singh 2022).